Organism: Serratia proteamaculans (strain 568)

Sub-pathway: L-leucine from 3-methyl-2-oxobutanoate
Step 1 of 4: 2-isopropylmalate synthase, gene leuA (Spro_0745), UniProt A8G9R1, EC 2.3.3.13
  3-methyl-2-oxobutanoate + acetyl-CoA + H2O = (2S)-2-isopropylmalate + CoA + H(+) [RHEA:21524]
  Cofactors: Mn(2+)
  Location: Cytoplasm
  Function: Catalyzes the condensation of the acetyl group of acetyl-CoA with 3-methyl-2-oxobutanoate (2-ketoisovalerate) to form 3-carboxy-3-hydroxy-4-methylpentanoate (2-isopropylmalate).
  Evidence for the pathway: by sequence model
Step 2 of 4: 3-isopropylmalate dehydratase large subunit, gene leuC (Spro_0743), UniProt A8G9Q9, EC 4.2.1.33
  (2R,3S)-3-isopropylmalate = (2S)-2-isopropylmalate [RHEA:32287]
  Cofactors: [4Fe-4S] cluster
  Function: Catalyzes the isomerization between 2-isopropylmalate and 3-isopropylmalate, via the formation of 2-isopropylmaleate.
  Evidence for the pathway: by sequence model
Step 2 of 4: 3-isopropylmalate dehydratase small subunit, gene leuD (Spro_0742), UniProt A8G9Q8, EC 4.2.1.33
  (2R,3S)-3-isopropylmalate = (2S)-2-isopropylmalate [RHEA:32287]
  Function: Catalyzes the isomerization between 2-isopropylmalate and 3-isopropylmalate, via the formation of 2-isopropylmaleate.
  Evidence for the pathway: by sequence model

Pathway: L-leucine biosynthesis (amino-acid biosynthesis) in Serratia proteamaculans (strain 568).
